NUBP1: pathway-derived functional interactions
Reactome functional interaction network. Organism: Homo sapiens.

NUBP1 is acted on by [activation] ABCB7.
NUBP1 is acted on by [catalysis] CIAO1, CIAO2B, CIAO3, CIAPIN1, MMS19, NDOR1.
NUBP1 is functionally linked, without direction, to [same complex, shared input] NUBP2.
NUBP1 is functionally linked, without direction, to [shared input] BRIP1, ERCC2, POLD1, RTEL1.